SynGO synapse annotation of comt
GO-CAM causal activity model. Organism: Drosophila melanogaster.
Rationale: In this paper, it was shown that NSF binds to presynaptic protein Neurexin. The Subcellular Membrane Fractionation showed that NSF has a dynamic distribution between the cytoplasm and plasma membrane (Fig. 5B). For example, depletion of cells from Calcium by ETDA leads to the increase of cytoplasmic NSF (Fig. 5E). Also, it was shown that in Neurexin mutant, the distribution of the NSF is shifted toward the cytoplasmic fraction (Fig. 7 A-D).. Experimental description: The flies were maintained on a standard medium at 25 °C with 60-80% relative humidity. The wild-type flies used in this study were w1118. The α-nrx (CG7050) null mutant allele, nrx273, was obtained from Dr. Manzoor A. Bhat's laboratory (4).

Annotated activities:
1. activity of comt [cell fractionation, cell-based assay, direct assay, immunodetection assay, knockout, microscopy, qualitative western immunoblotting: PMID 25953899]
   occurs in: presynaptic cytosol (part of neuromuscular junction) [PMID 25953899]

Gene products: comt